One subsystem of iAF1260b, a genome-scale metabolic model of Escherichia coli str. K-12 substr. MG1655: 14 reactions and 14 genes.
The model file names no subsystems; reactions are grouped by the subsystem or pathway that their identifiers have in BiGG, VMH, KEGG or MetaCyc, so a group may be only a fragment of its pathway.

1. Homoserine O-succinyltransferase, EC 2.3.1.46
   L-Homoserine + Succinyl-CoA -> CoA + O-Succinyl-L-homoserine  (cytosol)
   Genes: metA

2. O-succinylhomoserine lyase (L-cysteine), EC 2.5.1.48
   L-Cysteine + O-Succinyl-L-homoserine -> L-Cystathionine + H+ + Succinate  (cytosol)
   Genes: metB

3. Cystathionine b-lyase, EC 4.4.1.8
   L-Cystathionine + H2O -> L-Homocysteine + Ammonium + Pyruvate  (cytosol)
   Genes: metC or malY

4. Homocysteine S-methyltransferase, EC 2.1.1.10
   S-Adenosyl-L-methionine + L-Homocysteine -> S-Adenosyl-L-homocysteine + H+ + L-Methionine  (cytosol)
   Genes: mmuM

5. S-adenosylhomocysteine nucleosidase, EC 3.2.2.9
   S-Adenosyl-L-homocysteine + H2O -> Adenine + S-Ribosyl-L-homocysteine  (cytosol)
   Genes: mtn

6. S-ribosylhomocysteine cleavage enzyme, EC 4.4.1.21
   S-Ribosyl-L-homocysteine -> 4,5-dihydroxy-2,3-pentanedione + L-Homocysteine  (cytosol)
   Genes: luxS

7. 4,5-dihydroxy-2,3-pentanedione cyclization (spontaneous)
   4,5-dihydroxy-2,3-pentanedione -> H2O + 4-hydroxy-5-methyl-3(2H)-furanone  (cytosol)
   Genes: none (spontaneous)

8. Homocysteine Methyltransferase, EC 2.1.1.10
   L-Homocysteine + S-Methyl-L-methionine -> H+ + 2 L-Methionine  (cytosol)
   Genes: mmuM

9. Methionine adenosyltransferase, EC 2.5.1.6
   ATP + H2O + L-Methionine -> S-Adenosyl-L-methionine + Phosphate + Diphosphate  (cytosol)
   Genes: metK

10. Methionine oxidation (spontaneous)
   Hydrogen peroxide + L-Methionine -> H2O + L-Methionine Sulfoxide  (cytosol)
   Genes: none (spontaneous)

11. L-methionine-S-oxide reductase, EC 1.8.4.14, 1.8.4.13
   L-Methionine Sulfoxide + Reduced thioredoxin -> H2O + L-Methionine + Oxidized thioredoxin  (cytosol)
   Genes: (trxA and msrA) or (trxC and msrA)

12. Methionine oxidation 2 (spontaneous)
   Hydrogen peroxide + L-Methionine -> H2O + L-methionine-R-sulfoxide  (cytosol)
   Genes: none (spontaneous)

13. L-methionine-R-sulfoxide reductase, EC 1.8.4.14
   L-methionine-R-sulfoxide + Reduced thioredoxin -> H2O + L-Methionine + Oxidized thioredoxin  (cytosol)
   Genes: (trxA and msrB) or (msrB and trxC)

14. Methionine synthase, EC 2.1.1.13
   5-Methyltetrahydrofolate + L-Homocysteine -> H+ + L-Methionine + 5,6,7,8-Tetrahydrofolate  (cytosol)
   Genes: metE or metH

Genes: mtn, metC, malY, mmuM, metA, metK, metE, metH, trxA, msrA, trxC, msrB, luxS, metB

Subsystem: Methionine Metabolism